devrinol
Gallus gallus, Comparative Toxicogenomics Database, MeSH C010909

Interactions in context:
- devrinol inhibits the reaction [[6-fluorotestosterone co-treated with Norgestrel] binds to and results in increased activity of AR protein] (PMID 33049310)
- devrinol binds to and results in increased activity of ESR1 protein (PMID 33049310)
